Transcription factor: MAFG (MAF bZIP transcription factor G)
Species: Homo sapiens
Database: OmniPath curated transcription factor targets

Targets, with the resources that list them (2):
- NQO1 (NAD(P)H quinone dehydrogenase 1): CollecTRI, DoRothEA, DoRothEA-A, ExTRI, GEREDB, GOA, HTRI, HTRIdb, TRRUST; PMID 11013233, 12149651, 15574414
- MLH1 (mutL homolog 1): CollecTRI, DoRothEA, TRRUST; PMID 25219500
